# 2-Ethylidene-1,5-dimethyl-3,3-diphenylpyrrolidine <=> 2-Ethyl-5-methyl-3,3-diphenyl-1-pyrroline
KEGG reaction R08340

Equation:
2-Ethylidene-1,5-dimethyl-3,3-diphenylpyrrolidine <=> 2-Ethyl-5-methyl-3,3-diphenyl-1-pyrroline

Compounds:
2-Ethylidene-1,5-dimethyl-3,3-diphenylpyrrolidine (C16659, C20H23N)
2-Ethyl-5-methyl-3,3-diphenyl-1-pyrroline (C16660, C19H21N)

Substrate-product pairs:
2-Ethylidene-1,5-dimethyl-3,3-diphenylpyrrolidine / 2-Ethyl-5-methyl-3,3-diphenyl-1-pyrroline (RC02281)

Pathways:
Drug metabolism - cytochrome P450 (map00982)

Enzymes:
(EC 1.14.14.-)

Orthologs:
cytochrome P450 family 3 subfamily A4 (CYP3A4, K17689): human CYP3A4

Comment:
CYP3A4: N-demethylation
multi-step reaction
incomplete reaction
